Pathway figure: LncRNA and Tils in TNBC
Paper: The Role of Long Non-Coding RNAs in Modulating the Immune Microenvironment of Triple-Negative Breast Cancer: Mechanistic Insights and Therapeutic Potential. Yongcheng Su, et al. Biomolecules. 2025 Mar;15(3). PMC11939868, F3
Candidate Homo sapiens genes, from OCR of the figure and alias matching: GAS5, HEIH, MYL2, CD4, MIR4481, EPB41L4A-AS1, MICA, MICB

Caption: LncRNA and Tils in TNBC. TILs serve as markers of an active anti-tumor immune response in TNBC. lncRNAs produced by T cells play crucial roles in modulating TIL activity. Recent studies have demonstrated that SNHG1, expressed in CD4+ T cells, facilitates immune evasion in breast cancer via Treg differentiation through the miR-448/IDO axis. The lncRNA NEAT1 influences the proliferation and function of Tregs via modulation of the STAT5 signaling pathway. In addition, lncRNA PVT1 has been shown to be negatively correlated with Treg-associated cytokine levels, suggesting that PVT1 may promote immune escape by inhibiting Treg function. The lncRNA NKILA enhances immune evasion by inhibiting NF-κB signaling, which increases T cell vulnerability to AICD. Furthermore, lncRNA HEIH modulates T cell activity by regulating the NOS pathway, thereby altering the IME of TNBC. LncRNA UCA1 inhibits the cytotoxicity of CD8+ T cells by upregulating PD-L1 expression, facilitating immune evasion by tumor cells. Conversely, lncRNA GAS5 enhances CD8+ T cell anti-tumor efficacy by promoting the secretion of IFN-γ. The lncRNA MIAT has been identified as a potential biomarker for breast cancer diagnosis and prognosis, showing significant correlations with NK cells and neutrophils. In contrast, MALAT1 reduces the anti-cancer function of NK cells by decreasing the expression of activation-associated ligands (e.g., MICA/B) and inducing immune checkpoints (e.g., PD-L1), thereby promoting tumor growth and metastasis. Notably, lncRNA GAS5 enhances NK cell cytotoxicity through the regulation of miR-544 expression. Additionally, lncRNA EPB41L4A-AS1 is upregulated in CD56bright NK cells and inhibits glycolysis, leading to impaired NK cell function
